EC 1.6.5.10: NADPH dehydrogenase (quinone) (BRENDA) (part 2 of 2)

kcat/KM:
- 0.06 mM-1 s-1 for 9,10-phenanthrenequinone (mutant Y55S, pH 6.0, 25°C); Rattus norvegicus [Schlegel 1998]
- 0.1 mM-1 s-1 for 9,10-phenanthrenequinone (mutant Y55F, pH 6.0, 25°C); Rattus norvegicus [Schlegel 1998]
- 1.43 mM-1 s-1 for 9,10-phenanthrenequinone (wild-type, pH 6.0, 25°C); Rattus norvegicus [Schlegel 1998]
- 124 mM-1 s-1 for NADPH (pH 6, 25°C); Pseudomonas aeruginosa [Flores 2018]

Specific activity:
- 90300 units/mg, 1 unit is defined as that amount of enzyme causing an absorption change of 0.001 units/min at the specific wavelength; Microcystis aeruginosa [Viljoen 1985]
- 0.000003 µmol/min/mg (substrate (R,S)-camphorquinone, mutant Y55F, pH 6.0, 25°C); Rattus norvegicus [Schlegel 1998]
- 0.00002 µmol/min/mg (substrate (R,S)-camphorquinone, mutant Y55S, pH 6.0, 25°C); Rattus norvegicus [Schlegel 1998]
- 0.0005 µmol/min/mg (medium alone); Mus musculus [Gharavi 2007]
- 0.0006 µmol/min/mg (substrate acenaphthenequinone, mutant Y55F, pH 6.0, 25°C); Rattus norvegicus [Schlegel 1998]
- 0.0006 µmol/min/mg (substrate acenaphthenequinone, mutant Y55S, pH 6.0, 25°C); Rattus norvegicus [Schlegel 1998]
- 0.0007 µmol/min/mg (TNFalpha and LPS inhibit the beta-naphthoflavone induced increase in activity); Mus musculus [Gharavi 2007]
- 0.0012 µmol/min/mg (in presence of beta-naphthoflavone); Mus musculus [Gharavi 2007]
- 0.0016 µmol/min/mg (substrate 9,10-phenanthrenenquinone, mutant Y55S, pH 6.0, 25°C); Rattus norvegicus [Schlegel 1998]
- 0.0018 µmol/min/mg (substrate 9,10-phenanthrenenquinone, mutant Y55F, pH 6.0, 25°C); Rattus norvegicus [Schlegel 1998]
- 0.0025 µmol/min/mg (substrate (R,S)-camphorquinone, wild-type, pH 6.0, 25°C); Rattus norvegicus [Schlegel 1998]
- 0.0038 µmol/min/mg (substrate acenaphthenequinone, wild-type, pH 6.0, 25°C); Rattus norvegicus [Schlegel 1998]
- 0.0044 µmol/min/mg (substrate 9,10-phenanthrenenquinone, wild-type, pH 6.0, 25°C); Rattus norvegicus [Schlegel 1998]
- 1.097 µmol/min/mg (activity of purified cytochrome b558 reconstituted with neutrophil membrane phospholipids, activation with arachidonic acid); Homo sapiens [Batot 1995]
- 1.258 µmol/min/mg (activity of purified cytochrome b558 reconstituted with neutrophil membrane phospholipids, activation with sodiumdodecylsulfate); Homo sapiens [Batot 1995]
- 1067 µmol/min/mg (pH 7.5, 30°C); Escherichia coli [Hayashi 1996]
- 28.1 µmol/min/mg; Spinacia oleracea [Jagendorf 1963]

Function:
- although the enzyme is able to stabilize the anionic semiquinone form of the FMN, reduction of quinones involves the hydroquinone form of the flavin cofactor, and the enzymatic reaction occurs through a ping pong-type mechanism. ArsH is able to catalyze one-electron reactions (oxygen and cytocrome c reduction), involving the FMN semiquinone form, but with lower efficiency; Synechocystis sp. [Hervas 2012]
- evolution (the enzyme is a member of the family of NADPH-dependent FMN reductases); Synechocystis sp. [Hervas 2012]
- malfunction (arsH mutants are sensitive to the oxidizing agent menadione); Synechocystis sp. [Hervas 2012]
- metabolism (lack of inhibition by NADP+ versus NADPH at saturating concentrations of 1,4-benzoquinone is consistent with a ping-pong bi-bi mechanism. The reductive half-reaction at pH 6.0 has Kd values of 0.07 mM with NADPH and 1.8 mM with NADH. The kred for flavin reduction is independent of pH with values of about 10 per s with NADPH and about 5 per s with NADH. Hydride transfer from NADPH to FAD is fully rate limiting for the overall turnover of the enzyme); Pseudomonas aeruginosa [Flores 2018]
- physiological function (ArsH plays a role in the response to oxidative stress caused by arsenite); Synechocystis sp. [Hervas 2012]
- physiological function (Pseudomonas putida MET94 is a bacteria that degrades a wide range of structurally distinct azo dyes with high efficiency and the azoreductase PpAzoR plays a key role in this process); Pseudomonas putida [Brissos 2014]
- physiological function (Xanthomonas axonopodis pv. citri is the causal agent of citrus canker. Protein XAC2229 has quinone reductase activity using NADPH as an electron donor and also displays diaphorase activity. A deletion mutant shows less cankers and impaired epiphytic survival compared to the wild-type strain. Survival of the deletion mutant is impaired in the presence of H2O2 and it produces more reactive oxygen species and thiobarbituric acid-reactive substances than the wild type strain. Similar results are observed for Escherichia coli expressing the XAC2229 gene); Xanthomonas citri [Barcarolo 2020]
- physiological function presence of Zta1p has an in vivo protective effect on yeast strains exposed to the toxic substrate 3-penten-2-one; Saccharomyces cerevisiae [Crosas 2011]

Expression:
- XAC2229 is expressed under salt stress and during plant-pathogen interaction; Xanthomonas citri [Barcarolo 2020]
- induction under different types of cellular stress, including ethanol and dimethylsulfoxide exposure and by reaching the stationary growth phase (up-regulated); Saccharomyces cerevisiae [Crosas 2011]

Localisation:
- chloroplast; Spinacia oleracea [Jagendorf 1963]
- cytoplasm (NADPH oxidase complex consists of membrane and cytosolic subunits); Rattus norvegicus [Lambertucci 2008]
- membrane; Homo sapiens [Laurindo 2008]
- membrane (NADPH oxidase complex consists of membrane and cytosolic subunits. The gp91phox and p22phox are integral membrane proteins that form a heterodimeric flavocytochrome b558, the catalytic core of the enzyme); Rattus norvegicus [Lambertucci 2008]
- membrane (mitochondrial outer membrane); Zea mays [Pupillo 1982]
- microsome; Homo sapiens [Laurindo 2008]
- mitochondrion (CBR4 is a mitochondrial matrix protein, its N-terminal signal is not cleaved); Homo sapiens [Endo 2008]
- plasma membrane; Homo sapiens [Laurindo 2008]
- soluble; Microcystis aeruginosa, Escherichia coli [Viljoen 1985, Hayashi 1996]

Source tissue:
- no activity in endothelial cells, membrane-enriched; Homo sapiens [Laurindo 2008]
- A-549 cell; Homo sapiens [Endo 2008]
- Caco-2 cell; Homo sapiens [Endo 2008]
- Hepa-1c1c7 cell; Mus musculus [Gharavi 2007]
- kidney; Homo sapiens [Endo 2008]
- leaf; Spinacia oleracea [Jagendorf 1963]
- leukocyte (for genotyping); Homo sapiens [Huang 2008]
- liver; Sus scrofa, Homo sapiens, Rattus norvegicus [Koli 1969, Endo 2008, Schlegel 1998]
- liver (NQO1 activity is elevated (up to 20%) by ascorbigen treatment); Rattus norvegicus [Wagner 2008]
- plant (etiolated); Zea mays, Cucurbita pepo [Pupillo 1982]
- skeletal muscle cell (soleus, gastrocnemius, and quadriceps muscles, primary culture of cells); Rattus norvegicus [Lambertucci 2008]
- vascular smooth muscle cell; Homo sapiens [Laurindo 2008]

Variants:
- improvement of the kinetic and thermodynamic stability of the azoreductase by directed evolution via rational design approaches, five rounds of mutagenesis/recombination are followed by high-throughput screening. Mutant 1B6 shows a 300fold higher half-life at 50°C compared to the wild-type enzyme. mutant 1B6 has a folded state slightly less stable than the wild-type (with lower melting and optimal temperatures) but in contrast is more resistant to irreversible denaturation. The superior kinetic stability of 1B6 variant is therefore related to an increased resistance of the unfolded monomers to aggregation through the introduction of mutations that disturb hydrophobic patches and increase the surface net charge of the protein. Mutants 2A1 and 2A1-Y179H show increased thermodynamic stability with a 10-20°C higher melting temperature than wild-type, these residues are mostly involved in strengthening the solvent-exposed loops or the inter-dimer interactions of the folded state. Molecular details of mutations that improve stability, overview; Pseudomonas putida [Brissos 2014]
- D50N (less than 0.1% of wild-type activity); Rattus norvegicus [Schlegel 1998]
- H117A (less than 0.1% of wild-type activity); Rattus norvegicus [Schlegel 1998]
- K84M (complete loss of activity); Rattus norvegicus [Schlegel 1998]
- K84R (complete loss of activity); Rattus norvegicus [Schlegel 1998]
- P187S (Pro187Ser polymorphism in NQO1 has a limited role in the development of Tardive dyskinesia (a potentially irreversible side effect of antipsychotic medication treatment that occurs in approximately 25% of chronically treated schizophrenia patients)); Homo sapiens [Zai 2009]
- Q192R (site-directed mutagenesis, analysis of initial activity and thermostability (at 55°C, 60 min) relative to parental mutant variant B1G6); Pseudomonas putida [Brissos 2014]
- Q192R/A46P/V159A (site-directed mutagenesis, analysis of initial activity and thermostability (at 55°C, 90 min) relative to parental mutant variant 16B7); Pseudomonas putida [Brissos 2014]
- Q192R/A46P/V159A/A48P (site-directed mutagenesis, analysis of initial activity and thermostability (at 60°C, 45 min) relative to parental mutant variant 2A1); Pseudomonas putida [Brissos 2014]
- Q192R/A46P/V159A/C129S (site-directed mutagenesis, analysis of initial activity and thermostability (at 60°C, 45 min) relative to parental mutant variant 23C10); Pseudomonas putida [Brissos 2014]
- Q192R/A46P/V159A/C129S/A178D/A31S/K74E/A88G/L143Q (site-directed mutagenesis, analysis of initial activity and thermostability (at 85°C, 150 min) relative to parental mutant variant 2F11); Pseudomonas putida [Brissos 2014]
- Q192R/A46P/V159A/C129S/A178D/A77T/F98L/N131D (site-directed mutagenesis, analysis of initial activity and thermostability (at 85°C, 150 min) relative to parental mutant variant 3B9); Pseudomonas putida [Brissos 2014]
- Q192R/A46P/V159A/C129S/A178D/A88G/N131D/L143Q (site-directed mutagenesis, analysis of initial activity and thermostability (at 85°C, 150 min) relative to parental mutant variant 1B6); Pseudomonas putida [Brissos 2014]
- Q192R/A46P/V159A/C129S/A178D/K74E/L143Q (site-directed mutagenesis, analysis of initial activity and thermostability (at 85°C, 150 min) relative to parental mutant variant 2E4); Pseudomonas putida [Brissos 2014]
- Q192R/A46P/V159A/C129S/A178D/N131D/L143Q (site-directed mutagenesis, analysis of initial activity and thermostability (at 85°C, 150 min) relative to parental mutant variant 6F11); Pseudomonas putida [Brissos 2014]
- Q192R/A46P/V159A/C129S/A77T/N131D (site-directed mutagenesis, analysis of initial activity and thermostability (at 80°C, 60 min) relative to parental mutant variant 14D4); Pseudomonas putida [Brissos 2014]
- Q192R/A46P/V159A/C129S/D7H/A178D (site-directed mutagenesis, analysis of initial activity and thermostability (at 80°C, 60 min) relative to parental mutant variant 13G10); Pseudomonas putida [Brissos 2014]
- Q192R/A46P/V159A/C129S/E36D/L143Q (site-directed mutagenesis, analysis of initial activity and thermostability (at 80°C, 60 min) relative to parental mutant variant 1C11); Pseudomonas putida [Brissos 2014]
- Q192R/A46P/V159A/C129S/I6V/T79R/Y179H (site-directed mutagenesis, analysis of initial activity and thermostability (at 80°C, 60 min) relative to parental mutant variant 32F5); Pseudomonas putida [Brissos 2014]
- Q192R/A46P/V159A/C129S/K74E/A88G (site-directed mutagenesis, analysis of initial activity and thermostability (at 80°C, 60 min) relative to parental mutant variant 23C5); Pseudomonas putida [Brissos 2014]
- Q192R/A46P/V159A/C129S/L161M/L169P (site-directed mutagenesis, analysis of initial activity and thermostability (at 80°C, 60 min) relative to parental mutant variant 27E4); Pseudomonas putida [Brissos 2014]
- Q192R/A46P/V159A/C129S/N14D/L143Q (site-directed mutagenesis, analysis of initial activity and thermostability (at 80°C, 60 min) relative to parental mutant variant 6F10); Pseudomonas putida [Brissos 2014]
- Q192R/A46P/V159A/C129S/Y179H (site-directed mutagenesis, analysis of initial activity and thermostability (at 80°C, 60 min) relative to parental mutant variant 23E4); Pseudomonas putida [Brissos 2014]
- Q192R/A46P/V159A/Y179H (site-directed mutagenesis, analysis of initial activity and thermostability (at 60°C, 45 min) relative to parental mutant variant 19E4); Pseudomonas putida [Brissos 2014]
- Q192R/Y179H (site-directed mutagenesis, analysis of initial activity and thermostability (at 55°C, 90 min) relative to parental mutant variant 12B8); Pseudomonas putida [Brissos 2014]
- Y179H (site-directed mutagenesis, analysis of initial activity and thermostability (at 55°C, 60 min) relative to parental mutant variant K7E3); Pseudomonas putida [Brissos 2014]
- Y55F (narrow substrate specificity, reduction of selected aromatic quinones and alpha-dicarbonyls. The activation energy for 9,10-phenanthrenequinone reduction is unchanged in Y55 mutants); Rattus norvegicus [Schlegel 1998]
- Y55S (narrow substrate specificity, reduction of selected aromatic quinones and alpha-dicarbonyls. The activation energy for 9,10-phenanthrenequinone reduction is unchanged in Y55 mutants); Rattus norvegicus [Schlegel 1998]

Subunits:
- NADPH oxidase complex consists of membrane and cytosolic subunits. The gp91phox and p22phox are integral membrane proteins that form a heterodimeric flavocytochrome b558, the catalytic core of the enzyme; Rattus norvegicus [Lambertucci 2008]
- x * 21000-22000, SDS-PAGE; Helicobacter hepaticus [Hong 2008]
- dimer (2 * 21000, SDS-PAGE); Escherichia coli [Hayashi 1996]
- dimer (2 * 42000, SDS-PAGE); Kluyveromyces marxianus [Kim 2003]
- homodimer; Pseudomonas putida [Brissos 2014]
- octamer (8 * 5100, SDS-PAGE); Microcystis aeruginosa [Viljoen 1985]
- tetramer (4 * 25000, SDS-PAGE); Homo sapiens [Endo 2008]
- tetramer (dimer of catalytically dependent dimers); Bacillus subtilis [Kitzing 2005]

Molecular weight:
- enzyme displays three charge isomers with different relative mobilities; Escherichia coli [Hayashi 1996]
- 100000 Da (gel filtration); Homo sapiens [Endo 2008]
- 21000 Da (2 * 21000, SDS-PAGE); Escherichia coli [Hayashi 1996]
- 25000 Da (4 * 25000, SDS-PAGE); Homo sapiens [Endo 2008]
- 30000-40000 Da (ultracentrifugal analysis); Spinacia oleracea [Jagendorf 1963]
- 42000 Da (2 * 42000, SDS-PAGE); Kluyveromyces marxianus [Kim 2003]
- 42000 Da (PAGE); Escherichia coli [Hayashi 1996]
- 5100 Da (8 * 5100, SDS-PAGE); Microcystis aeruginosa [Viljoen 1985]
- 60260 Da (enzyme form DII, gel filtration); Microcystis aeruginosa [Viljoen 1985]
- 66070 Da (enzyme form DI, gel filtration); Microcystis aeruginosa [Viljoen 1985]
- 84000 Da (gel filtration); Kluyveromyces marxianus [Kim 2003]

pH optimum:
- the pH dependency of 9,10-phenanthrenequinone reduction catalyzed by the wild-type enzyme is different to that observed for 3-ketosteroid reduction. The kcat value for 9,10-phenanthrenequinone reduction is pH-dependent with the maximal rate decreasing with increasing pH but reveals an ionizable group with a pKb of 8.90 that must be protonated for maximal activity; Rattus norvegicus [Schlegel 1998]
- 6.5; Homo sapiens [Endo 2008]
- 6.5-7.5; Sus scrofa [Koli 1969]
- 7; Escherichia coli [Hayashi 1996]
- 7 (assay at); Pseudomonas putida [Brissos 2014]
- 7.4 (assay at); Homo sapiens [Laurindo 2008]
- 7.5 (assay at); Helicobacter hepaticus [Hong 2008]
- 8 (assay at); Synechocystis sp. [Hervas 2012]
- 9-9.5; Microcystis aeruginosa [Viljoen 1985]
- 9.1 (calculation from nucleotide sequence); Kluyveromyces marxianus [Kim 2003]

Temperature optimum:
- 22 °C (assay at room temperature); Helicobacter hepaticus [Hong 2008]
- 25 °C (assay at); Microcystis aeruginosa, Homo sapiens, Synechocystis sp. [Viljoen 1985, Endo 2008, Hervas 2012]
- 30 °C (assay at); Pseudomonas putida [Brissos 2014]
- 37 °C (assay at); Homo sapiens [Laurindo 2008]

Crystal structure:
- sitting drop vapour diffusion method. In addition to the oxidized and reduced enzyme form, the structures of the complexes with p-hydroxybenzaldehyde and p-nitrophenol, respectively are solved; Bacillus subtilis [Kitzing 2005]

Cloning:
- cytosolic components p67-phox and p47-phox of the multicomponent NADPH oxidase; Homo sapiens [Batot 1995]
- expression in Escherichia coli; Kluyveromyces marxianus, Pseudomonas aeruginosa [Kim 2003, Flores 2018]
- expression of p47-phox and p67-phox in Sf9 cells; Homo sapiens [Diatchuk 1997]
- gene arsh, expression as N-terminallyy His-tagged enzyme in Escherichia coli strain BL21(DE3); Synechocystis sp. [Hervas 2012]
- overexpression of CBR4 in bovine endothelial cells reveals that the enzyme has a non-cleavable mitochondrial targeting signal; Homo sapiens [Endo 2008]
- recombinant expression in Escherichia coli strains Tuner(DE3) and KRX; Pseudomonas putida [Brissos 2014]

Purification:
- cytochrome b558 from neutrophils; Homo sapiens [Diatchuk 1997]
- native enzyme partially by membrane preparation; Homo sapiens [Laurindo 2008]
- recombinant protein; Pseudomonas aeruginosa [Flores 2018]

Application:
- medicine (Pro187Ser polymorphism in NQO1 has a limited role in the development of Tardive dyskinesia (a potentially irreversible side effect of antipsychotic medication treatment that occurs in approximately 25% of chronically treated schizophrenia patients)); Homo sapiens [Zai 2009]
- medicine (arsenic exposure is associated with an increased risk of urothelial carcinoma, inorganic arsenic, monomethylarsonic acid, and dimethylarsinic acid, are determined in urothelial carcinoma patients from arsenic-contaminated areas of southwestern Taiwan, no correlation of the arsenic methylation capability of the patients and C609T genotype of NQO1 is found); Homo sapiens [Huang 2008]

Names used:
- bifunctional 3alpha-hydroxysteroid dehydrogenase and NADPH reductase (quinone); Rattus norvegicus [Schlegel 1998]
- AKR1C9; Rattus norvegicus [Schlegel 1998]
- ArsH; Synechocystis sp. [Hervas 2012]
- azoreductase; Pseudomonas putida [Brissos 2014]
- CBR4; Homo sapiens [Endo 2008]
- MdaB; Helicobacter hepaticus [Hong 2008]
- NADPH oxidase; Rattus norvegicus, Homo sapiens [Lambertucci 2008, Laurindo 2008]
- NADPH quinone oxidoreductase; Kluyveromyces marxianus [Kim 2003]
- NADPH quinone oxidoreductase 1; Homo sapiens [Zai 2009]
- NADPH quinone reductase; Helicobacter pylori, Helicobacter hepaticus [Wang 2004, Hong 2008]
- NADPH-dependent quinone reductase; Homo sapiens [Endo 2008]
- NADPH-quinone oxidoreductase; Rattus norvegicus [Wagner 2008]
- NADPH:quinone oxidoreductase 1; Mus musculus, Homo sapiens [Gharavi 2007, Huang 2008]
- NQO1; Mus musculus, Rattus norvegicus, Homo sapiens [Gharavi 2007, Wagner 2008, Zai 2009]
- PA1225; Pseudomonas aeruginosa [Flores 2018]
- PpAzoR; Pseudomonas putida [Brissos 2014]
- XAC2229; Xanthomonas citri [Barcarolo 2020]
- Zta1p; Saccharomyces cerevisiae [Crosas 2011]

KM (mM):
- 0.004 9,10-phenanthrenequinone pH 7.0, temperature not specified in the publication; Saccharomyces cerevisiae [Crosas 2011]
- 0.009 1,2-naphthoquinone pH 7.0, temperature not specified in the publication; Saccharomyces cerevisiae [Crosas 2011]

kcat (1/s):
- 4.2 1,2-naphthoquinone pH 7.0, temperature not specified in the publication; Saccharomyces cerevisiae [Crosas 2011]
- 4.2 9,10-phenanthrenequinone pH 7.0, temperature not specified in the publication; Saccharomyces cerevisiae [Crosas 2011]

kcat/KM (1/mM/s):
- 1041 9,10-phenanthrenequinone pH 7.0, temperature not specified in the publication; Saccharomyces cerevisiae [Crosas 2011]
- 462 1,2-naphthoquinone pH 7.0, temperature not specified in the publication; Saccharomyces cerevisiae [Crosas 2011]

References:
[Jagendorf 1963] Jagendorf, A.T. Chloroplast TPNH diaphorase (1963), Methods Enzymol., 6, 430-434.
[Koli 1969] Koli, A.K.; Yearby, C.; Scott, W.; Donaldson, K.O. Purification and properties of three separate menadione reductases from hog liver (1969), J. Biol. Chem., 244, 621-629.
[Pupillo 1982] Pupillo, P.; de Luca, L. Pyridine nucleotide-linked dehydrogenases (quinone dependent) in plasma membrane and endoplasmatic reticulum of plant cells (1982), Dev. Plant Biol., 7, 321-328.
[Batot 1995] Batot, G.; Martel, C.; Capdeville, N.; Wientjes, F.; Morel, F. Characterization of neutrophil NADPH oxidase activity reconstituted in a cell-free assay using specific monoclonal antibodies raised against cytochrome b558 (1995), Eur. J. Biochem., 234, 208-215.
[Diatchuk 1997] Diatchuk, V.; Lotan, O.; Koshkin, V.; Wikstroem, P.; Pick, E. Inhibition of NADPH oxidase activation by 4-(2-aminoethyl)-benzenesulfonyl fluoride and related compounds (1997), J. Biol. Chem., 272, 13292-13301.
[Viljoen 1985] Viljoen, C.C.; Cloete, F.; Scott, W.E. Isolation and characterization of an NAD(P)H dehydrogenase from the cyanobacterium, Microcystis aeruginosa (1985), Biochim. Biophys. Acta, 827, 247-259.
[Kim 2003] Kim, W.H.; Chung, J.H.; Back, J.H.; Choi, J.; Cha, J.H.; Koh, H.Y.; Han, Y.S. Molecular cloning and characterization of an NADPH quinone oxidoreductase from Kluyveromyces marxianus (2003), J. Biochem. Mol. Biol., 36, 442-449.
[Wang 2004] Wang, G.; Maier, R.J. An NADPH quinone reductase of Helicobacter pylori plays an important role in oxidative stress resistance and host colonization (2004), Infect. Immun., 72, 1391-1396.
[Kitzing 2005] Kitzing, K.; Fitzpatrick, T.B.; Wilken, C.; Sawa, J.; Bourenkov, G.P.; Macheroux, P.; Clausen, T. The 1.3 A crystal structure of the flavoprotein YqjM reveals a novel class of Old Yellow Enzymes (2005), J. Biol. Chem., 280, 27904-27913.
[Gharavi 2007] Gharavi, N.; El-Kadi, A.O. Role of nitric oxide in downregulation of cytochrome P450 1a1 and NADPH: Quinone oxidoreductase 1 by tumor necrosis factor-alpha and lipopolysaccharide (2007), J. Pharm. Sci., 96, 2795-2807.
[Hong 2008] Hong, Y.; Wang, G.; Maier, R.J. The NADPH quinone reductase MdaB confers oxidative stress resistance to Helicobacter hepaticus (2008), Microb. Pathog., 44, 169-174.
[Huang 2008] Huang, S.K.; Chiu, A.W.; Pu, Y.S.; Huang, Y.K.; Chung, C.J.; Tsai, H.J.; Yang, M.H.; Chen, C.J.; Hsueh, Y.M. Arsenic methylation capability, heme oxygenase-1 and NADPH quinone oxidoreductase-1 genetic polymorphisms and the stage and grade of urothelial carcinomas (2008), Urol. Int., 80, 405-412.
[Wagner 2008] Wagner, A.E.; Hug, H.; Goessl, R.; Riss, G.; Mussler, B.; Elste, V.; Rimbach, G.; Barella, L. The natural compound ascorbigen modulates NADPH-quinone oxidoreductase (NQO1) mRNA and enzyme activity levels in cultured liver cells and in laboratory rats (2008), Ann. Nutr. Metab., 53, 122-128.
[Endo 2008] Endo, S.; Matsunaga, T.; Kitade, Y.; Ohno, S.; Tajima, K.; El-Kabbani, O.; Hara, A. Human carbonyl reductase 4 is a mitochondrial NADPH-dependent quinone reductase (2008), Biochem. Biophys. Res. Commun., 377, 1326-1330.
[Lambertucci 2008] Lambertucci, R.H.; Hirabara, S.M.; Silveira, L.d.o.s..R.; Levada-Pires, A.C.; Curi, R.; Pithon-Curi, T.C. Palmitate increases superoxide production through mitochondrial electron transport chain and NADPH oxidase activity in skeletal muscle cells (2008), J. Cell. Physiol., 216, 796-804.
[Laurindo 2008] Laurindo, F.R.; Fernandes, D.C.; Santos, C.X. Assessment of superoxide production and NADPH oxidase activity by HPLC analysis of dihydroethidium oxidation products (2008), Methods Enzymol., 441, 237-260.
[Zai 2009] Zai, C.C.; Tiwari, A.K.; Basile, V.; de Luca, V.; Mueller, D.J.; Voineskos, A.N.; Remington, G.; Meltzer, H.Y.; Lieberman, J.A.; Potkin, S.G.; Kennedy, J.L. Oxidative stress in tardive dyskinesia: Genetic association study and meta-analysis of NADPH quinine oxidoreductase 1 (NQO1) and superoxide dismutase 2 (SOD2, MnSOD) genes (2009), Prog. Neuropsychopharmacol. Biol. Psychiatry, 34, 50-56.
[Schlegel 1998] Schlegel, B.P.; Ratnam, K.; Penning, T.M. Retention of NADPH-linked quinone reductase activity in an aldo-keto reductase following mutation of the catalytic tyrosine (1998), Biochemistry, 37, 11003-11011.
[Hayashi 1996] Hayashi, M.; Ohzeki, H.; Shimada, H.; Unemoto, T. NADPH-specific quinone reductase is induced by 2-methylene-4-butyrolactone in Escherichia coli (1996), Biochim. Biophys. Acta, 1273, 165-170.
[Crosas 2011] Crosas, E.; Porte, S.; Moeini, A.; Farres, J.; Biosca, J.A.; Pares, X.; Fernandez, M.R. Novel alkenal/one reductase activity of yeast NADPH:quinone reductase Zta1p. Prospect of the functional role for the zeta-crystallin family (2011), Chem. Biol. Interact., 191, 32-37.
[Hervas 2012] Hervas, M.; Lopez-Maury, L.; Leon, P.; Sanchez-Riego, A.M.; Florencio, F.J.; Navarro, J.A. ArsH from the cyanobacterium Synechocystis sp. PCC 6803 is an efficient NADPH-dependent quinone reductase (2012), Biochemistry, 51, 1178-1187.
[Brissos 2014] Brissos, V.; Goncalves, N.; Melo, E.; Martins, L. Improving kinetic or thermodynamic stability of an azoreductase by directed evolution (2014), PLoS ONE, 9, e87209 .
[Flores 2018] Flores, E.; Gadda, G. Kinetic characterization of PA1225 from Pseudomonas aeruginosa PAO1 reveals a new NADPH quinone reductase (2018), Biochemistry, 57, 3050-3058 .
[Barcarolo 2020] Barcarolo, M.; Garavaglia, B.; Gottig, N.; Ceccarelli, E.; Catalano-Dupuy, D.; Ottado, J. A novel Xanthomonas citri subsp. citri NADPH quinone reductase involved in salt stress response and virulence (2020), Biochim. Biophys. Acta, 1864, 129514 .